MNXR111716: R08138

Reaction: 3-dehydro-2,22-dideoxyecdysone = 3-dehydro-2-deoxyecdysone
Not balanced or not checked.
EC numbers: 1.14.-.-

The same reaction in each source database:
- KEGG R08138: 2,22-Dideoxy-3-dehydroecdysone <=> 3-Dehydro-2-deoxyecdysone
- ModelSEED rxn11524 (R08138): 2,22-Dideoxy-3-dehydroecdysone = 3-Dehydro-2-deoxyecdysone
